Inositol 3,4-bisphosphate (cpd02513) in ModelSEED biochemistry

formula C6H10O12P2, charge -4, mass 338.0; SMILES O=P([O-])([O-])O[C@H]1[C@H](O)[C@@H](O)[C@H](O)[C@H](O)[C@@H]1OP(=O)([O-])[O-]; InChIKey MCKAJXMRULSUKI-CNWJWELYSA-J

Synonyms: (2,3,4,5)-tetrahydroxy-6-phosphonooxy-cyclohexoxy)phosphonic acid; (2,3,4,5)-tetrahydroxy-6-phosphooxy-cyclohexoxy)phosphonic acid; 1D-myo-inositol (3,4)-bisphosphate; 1D-myo-Inositol 3,4-bisphosphate; 1D-myo-inositol 3,4-bisphosphate; D-myo-inositol (3,4)-bisphosphate; D-myo-Inositol 3,4-bisphosphate; I(3,4)P2

KEGG C04063; MetaCyc D-MYO-INOSITOL-34-BISPHOSPHATE; ChEBI 83241; BiGG mi34p

Formed in:
- H2O + Inositol 1,3,4-trisphosphate <=> Phosphate + Inositol 3,4-bisphosphate (rxn02455, EC 3.1.3.57)
- ATP + Inositol 3-phosphate <=> ADP + H+ + Inositol 3,4-bisphosphate (rxn24259)
Consumed in:
- H2O + Inositol 3,4-bisphosphate => Phosphate + Inositol 3-phosphate (rxn03035, EC 3.1.3.66)
- ATP + Inositol 3,4-bisphosphate <=> ADP + H+ + 1D-myo-inositol (3,4,6)-trisphosphate (rxn24260)